Ras-ERK/MAPK signaling-associated stem cell regulators
A phenotype-based RNAi screening for Ras-ERK/MAPK signaling-associated stem cell regulators in C. elegans. Myon-Hee Lee, et al. Methods Mol Biol. ;1622:207-221. PMC5581955, F1

(A) A simple regulatory network that controls stem cell self-renewal, pluripotency, and differentiation. Stem cells have the capacity to self-renew and give rise to specific cell types (differentiation). This network is tightly regulated by diverse extrinsic signaling pathways (e.g., Ras-ERK/MAPK) and intrinsic factors (e.g., transcriptional regulators). In particular, Ras-ERK/MAPK signaling pathway can either promote or inhibit stem cell differentiation, depending cellular context. (B) Conserved Ras-ERK/MAPK signaling pathway in mammals and C. elegans. In C. elegans germline, Ras-ERK/MAPK signaling pathway is critical for meiotic germ cell progression, oocyte maturation, and sperm fate specification.

Text mining of the figure suggests these Caenorhabditis elegans genes: lin-3, let-23, lin-45, mek-2, mpk-1
